EC 1.14.11.29: hypoxia-inducible factor-proline dioxygenase (BRENDA) (part 4 of 4)

Variants:
- PDH2 knockout in NP cells lentiviral expression of shPHD2, phenotype, overview. TNF-alpha-dependent induction in expression of PHD3, SDC4, MMP13, and ADAMTS5, catabolic marker genes that are hallmark of disc degeneration, is significantly reduced in PHD2 silenced cells. Silencing of PHD2 significantly restores the TNF-alpha-mediated reduction in aggrecan sand collagen II; Rattus norvegicus [Li 2015]
- the expression of PHD2 gene is silenced via specific siRNA (siPHD2) in the erythropoietin (EPO)-producing human HCC cell line HepG2. PHD2 knockdown causes a marked reduction of erythropoietin (EPO) production. HIF seems not to be involved in this process; Homo sapiens [Sun 2015]
- D137A (mutation eliminates prolyl hydroxylase activity of HPH-1); Homo sapiens [Bruick 2001]
- D315E (substitution of the Fe(II)-binding aspartate for a glutamate residue manifests significantly reduced Fe(II) binding, yet maintains catalytic activity with a 5fold faster reaction with O2); Homo sapiens [Tarhonskaya 2014]
- H135A (mutation eliminates prolyl hydroxylase activity of HPH-1); Homo sapiens [Bruick 2001]
- H196A (mutation eliminates prolyl hydroxylase activity of HPH-1); Homo sapiens [Bruick 2001]
- R367K (inactive mutant of HIF-P4H-1); Homo sapiens [Hirsila 2003]
- R383K (disruption of 2OG binding in this variant does not accelerate O2 activation); Homo sapiens [Tarhonskaya 2014]
- siRNA against PHD2 causes sufficient PHD2 knockdown in glioblastoma cell lines U-87MG, U-138MG, and U-343MG; Homo sapiens [Sun 2014]
- T387A (the mutant shows 15fold increased turnover at limiting O2 concentrations compared to the wild type enzyme); Homo sapiens [Pektas 2015]
- T387N (the mutant shows about 2fold reduced turnover at limiting O2 concentrations compared to the wild type enzyme); Homo sapiens [Pektas 2015]

Subunits:
- x * 26845, calculated from amino acid sequence; Megalobrama amblycephala [Chen 2016]
- x * 27785, QStar-XL hybrid quadrupole-TOF mass spectrometry; Homo sapiens [Pektas 2015]
- x * 27787, calculated from amino acid sequence; Homo sapiens [Pektas 2015]
- x * 45642, recombinant N-terminally Trx- and C-terminally His-tagged enzyme, mass spectrometry, x * 45651, recombinant His-tagged enzyme, mass spectrometry, x * 45000, recombinant His-tagged enzyme, SDS-PAGE; Homo sapiens [Geng 2011]
- x * 46000, SDS-PAGE; Homo sapiens [Kozlova 2017]

Molecular weight:
- 45000 Da (x * 45642, recombinant N-terminally Trx- and C-terminally His-tagged enzyme, mass spectrometry, x * 45651, recombinant His-tagged enzyme, mass spectrometry, x * 45000, recombinant His-tagged enzyme, SDS-PAGE); Homo sapiens [Geng 2011]
- 45642 Da (x * 45642, recombinant N-terminally Trx- and C-terminally His-tagged enzyme, mass spectrometry, x * 45651, recombinant His-tagged enzyme, mass spectrometry, x * 45000, recombinant His-tagged enzyme, SDS-PAGE); Homo sapiens [Geng 2011]
- 45651 Da (x * 45642, recombinant N-terminally Trx- and C-terminally His-tagged enzyme, mass spectrometry, x * 45651, recombinant His-tagged enzyme, mass spectrometry, x * 45000, recombinant His-tagged enzyme, SDS-PAGE); Homo sapiens [Geng 2011]

pH optimum:
- 7 (assay at); Homo sapiens [Geng 2011, Flagg 2012, Pektas 2013]
- 7.5 (assay at); Homo sapiens [Pappalardi 2011]
- 7.8 (assay at); Homo sapiens [Hirsila 2003]

Temperature optimum:
- 25 °C (assay at); Homo sapiens [Pappalardi 2011]
- 30 °C (assay at); Homo sapiens [Pektas 2013]
- 37 °C (assay at); Homo sapiens [Hirsila 2003, Geng 2011, Flagg 2012]

Crystal structure:
- isoform PHD2 in complex with Mn2+, sitting drop vapor diffusion method, using 1.6 M sodium citrate/citric acid pH 6.5; Homo sapiens, Mus musculus [Chan 2015]
- L-ascorbic acid can be docked in the binding site of 2-oxoglutarate and may chelate the iron ion, D-ascorbate cannot be docked; Homo sapiens [Osipyants 2018]
- sitting-drop vapor-diffusion method, the crystal structure reveals an EF domain with two Ca2+-binding motifs inserted within the catalytic domain. A substrate-binding groove is formed between the EF domain and the conserved core of the catalytic domain; Homo sapiens [Myllykoski 2021]

Cloning:
- expressed in Escherichia coli BL21(DE3) cells; Homo sapiens [Pektas 2015]
- expression in Escherichia coli; Homo sapiens [Bruick 2001, Myllykoski 2021]
- expression in H5 insect cells; Homo sapiens [Cockman 2019]
- expression in Spodoptera frugiperda Sf9 cells and Escherichia coli; Homo sapiens [Hirsila 2003]
- expression of His-tagged human PHD3 in Escherichia coli strain BL21(DE3); Homo sapiens [Cao 2012]
- expression of N-terminally GST-tagged PHD2 residues 178-426 in Escherichia coli strain L21(DE3); Homo sapiens [Pektas 2013]
- expression of N-terminally MBP-tagged PHD3 in Escherichia coli strain BL21(DE3)pRR692; Homo sapiens [Pappalardi 2011]
- expression of PHD1-(1-407) in Spodoptera frugiperda Sf9 cells using the baculovirus expression vector, expression of His- and Strep-tagged tobacco etch virus-PHD1 in Escherichia coli strain BL21(DE3)pRR692; Homo sapiens [Pappalardi 2011]
- expression of PHD2 catalytic domain residues 177-426, expression of N-terminally GST-tagged PHD2 in Escherichia coli strain BL21(DE3); Homo sapiens [Flagg 2012]
- expression of PHD2-(1-426) in Spodoptera frugiperda Sf9 cells uing the baculovirus expression vector, expression of His- and Strep-tagged tobacco etch virus-PHD2 in Escherichia coli strain BL21(DE3)pRR692; Homo sapiens [Pappalardi 2011]
- gene EGLN1; Homo sapiens [Sun 2014, Sun 2015]
- gene EGLN1, recombinant expression in HEK 293T cells from vector pRL-TK containing Renilla reniformis luciferase gene, real-time RT-PCR enzyme expression analysis; Homo sapiens, Rattus norvegicus [Li 2015]
- recombinant expression of GST-tagged PHD2; Homo sapiens [Kwon 2011]
- the coding region of human PHD3 DNA is optimized by using synonymous codons according to the code bias of Escherichia coli, expression of soluble and active N-terminally Trx- and C-terminally His-tagged human PHD3 in Escherichia coli strain BL21(DE3)pLysS at lower induction temperature of 25°C; Homo sapiens [Geng 2011]

Purification:
- GSTrap column chromatography and Hitrap benzamidine column chromatography; Homo sapiens [Pektas 2015]
- recombinant GST-tagged PHD2 by glutathione affinity chromatography; Homo sapiens [Kwon 2011]
- recombinant His- and Strep-tagged tobacco etch virus-PHD1 from Escherichia coli strain BL21(DE3)pRR692 by nickel affinity and avidin affinity chromatography; Homo sapiens [Pappalardi 2011]
- recombinant His- and Strep-tagged tobacco etch virus-PHD2 from Escherichia coli strain BL21(DE3)pRR692 by nickel affinity and avidin affinity chromatography; Homo sapiens [Pappalardi 2011]
- recombinant His-tagged enzyme from Escherichia coli strain BL21(DE3) by nickel affinity chromatography; Homo sapiens [Cao 2012]
- recombinant N-terminally GST-tagged PHD2 residues 178-426 from Escherichia coli strain L21(DE3) by glutathione affinity chromatography; Homo sapiens [Pektas 2013]
- recombinant N-terminally MBP-tagged PHD3 from Escherichia coli strain BL21(DE3)pRR692 by amylosse affinity chromatography; Homo sapiens [Pappalardi 2011]
- recombinant Trx- and His-tagged enzyme from Escherichia coli strain BL21(DE3)pLysS by nickel affinity chromatography to over 94% purity; Homo sapiens [Geng 2011]

Application:
- analysis (assay for measuring the substrate hydroxylation-coupled decarboxylation of radioactive 2-oxoglutarate to radioactive carbon dioxide as a fast, efficient, and diverse method); Homo sapiens [Koivunen 2018]
- drug development (the unique function of PHD2 makes it a prime target for selective inhibition leading to regulatory control of diseases such as cancer and stroke); Homo sapiens [Flagg 2012]
- medicine (PHD2 represents a potential contributing factor for hepatocellular carcinoma-associated erythrocytosis. Selective inhibition of PHD2 in HCC cells might be considered as a way to manage erythrocytosis in hepatocellular carcinoma (HCC) patients); Homo sapiens [Sun 2015]
- medicine (during disc degeneration PHD2 may offer a therapeutic target to mitigate the deleterious actions of TNF-alpha, a key proinflammatory cytokine); Homo sapiens [Li 2015]
- pharmacology modulation of PHD2 activity might be considered as a new way to inhibit glioblastoma progression; Homo sapiens [Sun 2014]

Names used:
- Egl nine homolog 1; Homo sapiens [Osipyants 2018]
- EGLN; Mytilus galloprovincialis [Giannetto 2015]
- EGLN1; Mus musculus, Homo sapiens [Arsenault 2016, Sun 2014, Sun 2015, Osipyants 2018, Cockman 2019]
- EGLN1 (isoform); Homo sapiens [Bishop 2015]
- Egln2; Homo sapiens [Cockman 2019]
- Egln2 (isoform); Homo sapiens [Bishop 2015]
- EGLN3; Mus musculus, Homo sapiens [Taylor 2014, Cockman 2019]
- EGLN3 (isoform); Homo sapiens [Bishop 2015]
- factor inhibiting HIF; Homo sapiens [Flagg 2012]
- FIH; Homo sapiens [Flagg 2012]
- HIF hydroxylase; Homo sapiens [Pappalardi 2011]
- HIF prolyl; Homo sapiens [Bruick 2001]
- HIF prolyl 4-hydroxylase; Homo sapiens, Mus musculus [Hong 2014, Dengler 2021, Koivunen 2018]
- HIF prolyl hydroxylase; Drosophila melanogaster, Homo sapiens, Megalobrama amblycephala [Bruick 2001, Chen 2016, Osipyants 2017, Miikkulainen 2017, Bishop 2015]
- HIF-1alpha PHD3; Homo sapiens [Geng 2011]
- HIF-1alpha prolyl hydroxylase 3; Homo sapiens [Geng 2011, Cao 2012]
- HIF-alpha prolyl-hydroxylase; Homo sapiens [Jaakkola 2001]
- HIF-P4H-1; Homo sapiens, Mus musculus [Hirsila 2003, Dengler 2021]
- HIF-P4H-2; Homo sapiens, Mus musculus [Hirsila 2003, Dengler 2021]
- HIF-P4H-3; Homo sapiens, Mus musculus [Hirsila 2003, Dengler 2021]
- HIF-PH; Homo sapiens [Jaakkola 2001]
- Hif-prolyl hydroxylase; Homo sapiens, Mytilus galloprovincialis, Mus musculus [Pektas 2015, Giannetto 2015, Chan 2015]
- HIF-prolyl hydroxylase domain 2; Homo sapiens [Flagg 2012]
- HIF-prolyl hydroxylase-2; Homo sapiens [Pektas 2013]
- HPH-1; Homo sapiens [Bruick 2001]
- HPH-2; Homo sapiens [Bruick 2001]
- HPH-3; Homo sapiens [Bruick 2001]
- hydroxylase domain enzyme; Drosophila melanogaster, Caenorhabditis elegans [Wang 2015]
- hypoxia-inducible factor prolyl hydroxylase 2; Homo sapiens [Kozlova 2017]
- hypoxia-inducible factor prolyl hydroxylase domain 2; Homo sapiens [Tarhonskaya 2014]
- P4H-TM; Homo sapiens [Myllykoski 2021]
- PHD; Homo sapiens, Drosophila melanogaster, Caenorhabditis elegans, Mytilus galloprovincialis [Kwon 2011, Cavadas 2013, Masson 2012, Nguyen 2013, Geng 2011, Fan 2014, Hong 2014, Badawi 2017, Wang 2015, Giannetto 2015]
- PHD1; Homo sapiens [Pappalardi 2011, Cockman 2019]
- PHD1 (isoform); Homo sapiens, Mus musculus [Osipyants 2017, Bishop 2015, Chan 2015]
- PHD2; Homo sapiens, Mus musculus, Rattus norvegicus [Pappalardi 2011, Kwon 2011, Cavadas 2013, Flagg 2012, Pektas 2013, Tarhonskaya 2014, Pektas 2015, Kapitsinou 2016, Arsenault 2016, Kozlova 2017, Sun 2014, Sun 2015, Li 2015, Osipyants 2018, Cockman 2019]
- PHD2 (isoform); Homo sapiens, Mus musculus [Osipyants 2017, Bishop 2015, Chan 2015]
- PHD3; Homo sapiens, Megalobrama amblycephala, Mus musculus [Pappalardi 2011, Cavadas 2013, Cao 2012, Chen 2016, Miikkulainen 2017, Taylor 2014, Tong 2019, Cockman 2019]
- PHD3 (isoform); Homo sapiens, Mus musculus [Osipyants 2017, Bishop 2015, Chan 2015]
- proline hydroxylase domain 2; Homo sapiens [Kwon 2011]
- prolyl 4-hydroxylase; Drosophila melanogaster, Caenorhabditis elegans, Mus musculus [Wang 2015, Tong 2019]
- prolyl hydroxylase; Homo sapiens [Nguyen 2013, Geng 2011, Badawi 2017]
- prolyl hydroxylase domain; Homo sapiens [Pappalardi 2011, Kwon 2011, Cavadas 2013]
- prolyl hydroxylase domain protein; Homo sapiens [Fan 2014]
- prolyl hydroxylase domain protein 2; Mus musculus [Arsenault 2016]
- prolyl hydroxylase-2; Homo sapiens [Flagg 2012]
- prolyl-4-hydroxylase 2; Homo sapiens, Rattus norvegicus [Sun 2014, Sun 2015, Li 2015]
- prolyl-4-hydroxylase domain 2; Mus musculus [Kapitsinou 2016]
- transmembrane prolyl 4-hydroxylase; Homo sapiens [Myllykoski 2021]

References:
[Hirsila 2003] Hirsila, M.; Koivunen, P.; Gunzler, V.; Kivirikko, K.I.; Myllyharju, J. Characterization of the human prolyl 4-hydroxylases that modify the hypoxia-inducible factor (2003), J. Biol. Chem., 278, 30772-30780.
[Jaakkola 2001] Jaakkola, P.; Mole, D.R.; Tian, Y.M.; Wilson, M.I.; Gielbert, J.; Gaskell, S.J.; von Kriegsheim, A.; Hebestreit, H.F.; Mukherji, M.; Schofield, C.J.; Maxwell, P.H.; Pugh, C.W.; Ratcliffe, P.J. Targeting of HIF-alpha to the von Hippel-Lindau ubiquitylation complex by O2-regulated prolyl hydroxylation (2001), Science, 292, 468-472.
[Bruick 2001] Bruick, R.K.; McKnight, S.L. A conserved family of prolyl-4-hydroxylases that modify HIF (2001), Science, 294, 1337-1340.
[Pappalardi 2011] Pappalardi, M.B.; McNulty, D.E.; Martin, J.D.; Fisher, K.E.; Jiang, Y.; Burns, M.C.; Zhao, H.; Ho, T.; Sweitzer, S.; Schwartz, B.; Annan, R.S.; Copeland, R.A.; Tummino, P.J.; Luo, L. Biochemical characterization of human HIF hydroxylases using HIF protein substrates that contain all three hydroxylation sites (2011), Biochem. J., 436, 363-369.
[Kwon 2011] Kwon, H.S.; Choi, Y.K.; Kim, J.W.; Park, Y.K.; Yang, E.G.; Ahn, D.R. Inhibition of a prolyl hydroxylase domain (PHD) by substrate analog peptides (2011), Bioorg. Med. Chem. Lett., 21, 4325-4328.
[Cavadas 2013] Cavadas, M.A.; Nguyen, L.K.; Cheong, A. Hypoxia-inducible factor (HIF) network: insights from mathematical models (2013), Cell Commun. Signal., 11, 42.
[Masson 2012] Masson, N.; Singleton, R.S.; Sekirnik, R.; Trudgian, D.C.; Ambrose, L.J.; Miranda, M.X.; Tian, Y.M.; Kessler, B.M.; Schofield, C.J.; Ratcliffe, P.J. The FIH hydroxylase is a cellular peroxide sensor that modulates HIF transcriptional activity (2012), EMBO Rep., 13, 251-257.
[Nguyen 2013] Nguyen, L.K.; Cavadas, M.A.; Scholz, C.C.; Fitzpatrick, S.F.; Bruning, U.; Cummins, E.P.; Tambuwala, M.M.; Manresa, M.C.; Kholodenko, B.N.; Taylor, C.T.; Cheong, A. A dynamic model of the hypoxia-inducible factor 1alpha (HIF-1alpha) network (2013), J. Cell Sci., 126, 1454-1463.
[Geng 2011] Geng, Z.; Zhu, J.; Cao, J.; Geng, J.; Song, X.; Zhang, Z.; Bian, N.; Wang, Z. Effects of polynitrogen compounds on the activity of recombinant human HIF-1alpha prolyl hydroxylase 3 in E. coli (2011), J. Inorg. Biochem., 105, 391-399.
[Flagg 2012] Flagg, S.C.; Martin, C.B.; Taabazuing, C.Y.; Holmes, B.E.; Knapp, M.J. Screening chelating inhibitors of HIF-prolyl hydroxylase domain 2 (PHD2) and factor inhibiting HIF (FIH) (2012), J. Inorg. Biochem., 113, 25-30.
[Pektas 2013] Pektas, S.; Knapp, M.J. Substrate preference of the HIF-prolyl hydroxylase-2 (PHD2) and substrate-induced conformational change (2013), J. Inorg. Biochem., 126, 55-60.
[Cao 2012] Cao, J.; Geng, Z.; Ma, X.; Wen, J.; Yin, Y.; Wang, Z. Evidence for inhibition of HIF-1alpha prolyl hydroxylase 3 activity by four biologically active tetraazamacrocycles (2012), Org. Biomol. Chem., 10, 3913-3923.
[Chen 2016] Chen, N.; Huang, C.H.; Chen, B.X.; Liu, H.; Wang, W.M.; Gul, Y.; Wang, H.L. Alternative splicing transcription of Megalobrama amblycephala HIF prolyl hydroxylase PHD3 and up-regulation of PHD3 by HIF-1alpha (2016), Biochem. Biophys. Res. Commun., 469, 737-742 .
[Tarhonskaya 2014] Tarhonskaya, H.; Chowdhury, R.; Leung, I.K.; Loik, N.D.; McCullagh, J.S.; Claridge, T.D.; Schofield, C.J.; Flashman, E. Investigating the contribution of the active site environment to the slow reaction of hypoxia-inducible factor prolyl hydroxylase domain 2 with oxygen (2014), Biochem. J., 463, 363-372 .
[Pektas 2015] Pektas, S.; Taabazuing, C.Y.; Knapp, M.J. Increased turnover at limiting O2 concentrations by the Thr387 -> Ala variant of HIF-prolyl hydroxylase PHD2 (2015), Biochemistry, 54, 2851-2857 .
[Osipyants 2017] Osipyants, A.; Smirnova, N.; Khristichenko, A.; Hushpulian, D.; Nikulin, S.; Chubar, T.; Zakhariants, A.; Tishkov, V.; Gazaryan, I.; Poloznikov, A. Enzyme–substrate reporters for evaluation of substrate specificity of HIF prolyl hydroxylase isoforms (2017), Biochemistry, 82, 1207-1214 .
[Fan 2014] Fan, L.; Li, J.; Yu, Z.; Dang, X.; Wang, K. The hypoxia-inducible factor pathway, prolyl hydroxylase domain protein inhibitors, and their roles in bone repair and regeneration (2014), BioMed Res. Int., 2014, 239356 .
[Hong 2014] Hong, Y.R.; Kim, H.T.; Ro, S.; Cho, J.M.; Lee, S.H.; Kim, I.S.; Jung, Y.H. Discovery of novel 2-[2-(3-hydroxy-pyridin-2-yl)-thiazol-4-yl]-acetamide derivatives as HIF prolyl 4-hydroxylase inhibitors; SAR, synthesis and modeling evaluation (2014), Bioorg. Med. Chem. Lett., 24, 3142-3145 .
[Miikkulainen 2017] Miikkulainen, P.; Hoegel, H.; Rantanen, K.; Suomi, T.; Kouvonen, P.; Elo, L.L.; Jaakkola, P.M. HIF prolyl hydroxylase PHD3 regulates translational machinery and glucose metabolism in clear cell renal cell carcinoma (2017), Cancer Metab., 5, 5-5 .
[Bishop 2015] Bishop, T.; Ratcliffe, P.J. HIF hydroxylase pathways in cardiovascular physiology and medicine (2015), Circ. Res., 117, 65-79 .
[Badawi 2017] Badawi, Y.; Shi, H. Relative contribution of prolyl hydroxylase-dependent and -independent degradation of HIF-1alpha by proteasomal pathways in cerebral ischemia (2017), Front. Neurosci., 11, 239 .
[Wang 2015] Wang, L.; Cui, S.; Ma, L.; Kong, L.; Geng, X. Current advances in the novel functions of hypoxia-inducible factor and prolyl hydroxylase in invertebrates (2015), Insect Mol. Biol., 24, 634-648 .
[Giannetto 2015] Giannetto, A.; Maisano, M.; Cappello, T.; Oliva, S.; Parrino, V.; Natalotto, A.; De Marco, G.; Barberi, C.; Romeo, O.; Mauceri, A.; Fasulo, S. Hypoxia-inducible factor alpha and Hif-prolyl hydroxylase characterization and gene expression in short-time air-exposed Mytilus galloprovincialis (2015), Mar. Biotechnol., 17, 768-781 .
[Kapitsinou 2016] Kapitsinou, P.P.; Rajendran, G.; Astleford, L.; Michael, M.; Schonfeld, M.P.; Fields, T.; Shay, S.; French, J.L.; West, J.; Haase, V.H. The endothelial prolyl-4-hydroxylase domain 2/hypoxia-inducible factor 2 axis regulates pulmonary artery pressure in mice (2016), Mol. Cell. Biol., 36, 1584-1594 .
[Arsenault 2016] Arsenault, P.R.; Song, D.; Chung, Y.J.; Khurana, T.S.; Lee, F.S. The zinc finger of prolyl hydroxylase domain protein 2 is essential for efficient hydroxylation of hypoxia-inducible factor alpha (2016), Mol. Cell. Biol., 36, 2328-2343 .
[Kozlova 2017] Kozlova, N.; Wottawa, M.; Katschinski, D.M.; Kristiansen, G.; Kietzmann, T. Hypoxia-inducible factor prolyl hydroxylase 2 (PHD2) is a direct regulator of epidermal growth factor receptor (EGFR) signaling in breast cancer (2017), Oncotarget, 8, 9885-9898 .
[Chan 2015] Chan, M.C.; Atasoylu, O.; Hodson, E.; Tumber, A.; Leung, I.K.; Chowdhury, R.; Gomez-Perez, V.; Demetriades, M.; Rydzik, A.M.; Holt-Martyn, J.; Tian, Y.M.; Bishop, T.; Claridge, T.D.; Kawamura, A.; Pugh, C.W.; Ratcliffe, P.J.; Schofield, C.J. Potent and selective triazole-based inhibitors of the hypoxia-inducible factor prolyl-hydroxylases with activity in the murine brain (2015), PLoS ONE, 10, e0132004 .
[Sun 2014] Sun, W.; Jelkmann, W.; Depping, R. Prolyl-4-hydroxylase 2 enhances hypoxia-induced glioblastoma cell death by regulating the gene expression of hypoxia-inducible factor-alpha (2014), Cell Death Dis., 5, e1322 .
[Sun 2015] Sun, W.; Kosyna, F.K.; Jelkmann, W.; Depping, R. Prolyl-4-hydroxylase 2 potentially contributes to hepatocellular carcinoma-associated erythrocytosis by maintaining hepatocyte nuclear factor-4alpha expression (2015), Cell. Physiol. Biochem., 37, 2257-2264 .
[Li 2015] Li, J.; Yuan, W.; Jiang, S.; Ye, W.; Yang, H.; Shapiro, I.M.; Risbud, M.V. Prolyl-4-hydroxylase domain protein 2 controls NF-kappaB/p65 transactivation and enhances the catabolic effects of inflammatory cytokines on cells of the nucleus pulposus (2015), J. Biol. Chem., 290, 7195-7207 .
[Taylor 2014] Taylor, C.T.; Scholz, C.C. A PHD in macrophage survival (2014), J. Leukoc. Biol., 96, 365-375 .
[Osipyants 2018] Osipyants, A.I.; Poloznikov, A.A.; Smirnova, N.A.; Hushpulian, D.M.; Khristichenko, A.Y.; Chubar, T.A.; Zakhariants, A.A.; Ahuja, M.; Gaisina, I.N.; Thomas, B.; Brown, A.M.; Gazaryan, I.G.; Tishkov, V.I. L-ascorbic acid A true substrate for HIF prolyl hydroxylase? (2018), Biochimie, 147, 46-54 .
[Tong 2019] Tong, J.; Yu, F.C.; Li, Y.; Wei, Q.; Li, C.; Zhen, P.; Zhang, G. Prolyl 4-hydroxylase domain protein 3-inhibited smooth-muscle-cell dedifferentiation improves cardiac perivascular fibrosis induced by obstructive sleep apnea (2019), BioMed Res. Int., 2019, 9174218 .
[Cockman 2019] Cockman, M.E.; Lippl, K.; Tian, Y.M.; Pegg, H.B.; Figg, W.D.; Abboud, M.I.; Heilig, R.; Fischer, R.; Myllyharju, J.; Schofield, C.J.; Ratcliffe, P.J. Lack of activity of recombinant HIF prolyl hydroxylases (PHDs) on reported non-HIF substrates (2019), eLife, 8, e46490 .
[Dengler 2021] Dengler, F.; Sova, S.; Salo, A.M.; Maeki, J.M.; Koivunen, P.; Myllyharju, J. Expression and roles of individual HIF prolyl 4-hydroxylase isoenzymes in the regulation of the hypoxia response pathway along the murine gastrointestinal epithelium (2021), Int. J. Mol. Sci., 22, 4038 .
[Myllykoski 2021] Myllykoski, M.; Sutinen, A.; Koski, M.; Kallio, J.; Raasakka, A.; Myllyharju, J.; Wierenga, R.; Koivunen, P. Structure of transmembrane prolyl 4-hydroxylase reveals unique organization of EF and dioxygenase domains (2021), J. Biol. Chem., 296, 100197 .
[Koivunen 2018] Koivunen, P.; Myllyharju, J. Kinetic analysis of HIF prolyl hydroxylases (2018), Methods Mol. Biol., 1742, 15-25 .